Type: synthetic organic

Targets:
- kelch like ECH-associated protein 1 [KEAP1] (binding; pIC50 7.0; human; PMID 24896564)
- Peroxisome proliferator-activated receptor-γ [PPARG] (agonist, partial agonist, selective; pKi 8.0; human; PMID 11043571)

Ligand: bardoxolone